carbamate kinase (EC 2.7.2.2): catalytic mechanism

Carbamoyl phosphate (CP) can be synthesised from mixtures of ATP, bicarbonate and ammonia by two types of enzymes: carbamoyl phosphate synthases (CPS) and carbamate kinases (CK). CPS uses a three step mechanism and consumes two molecule of ATP per molecule of CP synthesised; this reaction is essentially irreversible and is the first committed step in the biosynthesis of pyrimidines, arginine and urea. By contrast, carbamate kinases (CK) make CP reversibly in a one-step reaction using one molecule of ATP per CP molecule synthesised. The actual substrate for these enzymes is carbamate which is in equilibrium with bicarbonate and ammonia. The in vivo role of CK from many organisms in which it has been studied (such as Enterococcus faecalis) seems to be to generate ATP from ADP using carbamoyl phosphate derived from the catabolism of arginine. However in some species, such as the hypothermophilic archaea Pyrococcus furiosus and Pyrococcus abyssi the enzyme appears to have an anabolic role. The enzyme from these species has in fact been called a "carbamate kinase-like carbamoyl phosphate synthetase", although studies have shown that is structurally and enzymologically a carbamate kinase.
Reference protein: Carbamate kinase 1, arcC1 (P0A2X8) of Enterococcus faecium (Streptococcus faecium)
Reaction: carbamoyl phosphate(2-) (CHEBI:58228) + ADP(3-) (CHEBI:456216) => ATP(4-) (CHEBI:30616) + carbamate (CHEBI:13941)

Mechanism proposal 1 (rating 3 of 3): Phosphoryl transfer from ATP to carbamate or from CP to ADP is proposed to occur via an in-line displacement reaction. The drawn out mechanism shows the formation of carbamate and ATP but the reverse reaction has the carbonyl on carbamate attacking the electrophilic phosphorous on gamma-phosphate of ATP, with the same catalytic residues and magnesium ion stabilising the transition state. More work is needed to further define the exact roles of the catalytic residues in order to be fully confident in the catalytic mechanism.
Step 1. The non-bridging oxygen on the ADP molecule beta-phosphate nucleophilically attacks the phosphorus on carbamoyl. The transition state observed in this nucleophilic substitution is stabilised by the surrounding residues Lys271, Lys209, Lys128, Gly11 and Asn12 and also Mg2+.
Chemical components: overall reactant used, overall product formed, bimolecular nucleophilic substitution
References: Molecular Physiology of Phosphoryl Group Transfer from Carbamoyl Phosphate by a Hyperthermophilic Enzyme at Low Temperature† (PMID:11900534); The Carbamoyl-phosphate Synthetase of Pyrococcus furiosus Is Enzymologically and Structurally a Carbamate Kinase (PMID:10347186); The 1.5 Å resolution crystal structure of the carbamate kinase-like carbamoyl phosphate synthetase from the hyperthermophilic archaeon Pyrococcus furiosus, bound to ADP, confirms that this thermostable enzyme is a carbamate kinase, and provides insight into substrate binding and stability in carbamate kinases (PMID:10860751); Substrate binding and catalysis in carbamate kinase ascertained by crystallographic and site-directed mutagenesis studies: movements and significance of a unique globular subdomain of this key enzyme for fermentative ATP production in bacteria. (PMID:20188742); Crystal structures of carbamate kinase from Giardia lamblia bound with citric acid and AMP-PNP. (PMID:23700444)

Catalytic residues:
- Asn12 (Asn12 in PDB 1b7b chain A, CATH 3.40.1160.10): electrostatic stabiliser, polar interaction
- Gly11 (Gly11 in PDB 1b7b chain A, CATH 3.40.1160.10), main-N: electrostatic stabiliser, polar interaction
- Lys271 (Lys271 in PDB 1b7b chain A, CATH 3.40.1160.10): electrostatic stabiliser, polar interaction
- Lys128 (Lys128 in PDB 1b7b chain A, CATH 3.40.1160.10): electrostatic stabiliser, polar interaction
- Lys209 (Lys209 in PDB 1b7b chain A, CATH 3.40.1160.10): electrostatic stabiliser, polar interaction
